Cofactor and Prosthetic Group Biosynthesis in Shigella dysenteriae Sd197 (part 2 of 2)
Subsystem of iSDY_1059, a genome-scale metabolic model of Shigella dysenteriae Sd197. It holds 220 reactions and 172 genes.

105. O-Phospho-4-hydroxy-L-threonine:2-oxoglutarate aminotransferase (OHPBAT), EC 2.6.1.52
   L-Glutamate + 2-Oxo-3-hydroxy-4-phosphobutanoate <-> 2-Oxoglutarate + O-Phospho-4-hydroxy-L-threonine  (cytosol)
   Genes: serC [SDY_2354]

106. 2-succinyl-5-enolpyruvyl-6-hydroxy-3-cyclohexene-1-carboxylate synthase (SEPHCHCS), EC 2.2.1.9
   2-Oxoglutarate + H+ + Isochorismate -> 2-succinyl-5-enolpyruvyl-6-hydroxy-3-cyclohexene-1-carboxylate + CO2  (cytosol)
   Genes: menD [SDY_2460]

107. 2-succinyl-6-hydroxy-2,4-cyclohexadiene 1-carboxylate synthase (SHCHCS3), EC 4.2.99.20
   2-succinyl-5-enolpyruvyl-6-hydroxy-3-cyclohexene-1-carboxylate -> 2-Succinyl-6-hydroxy-2,4-cyclohexadiene-1-carboxylate + Pyruvate  (cytosol)
   Genes: yfbB [SDY_2459]

108. O-succinylbenzoate-CoA synthase (SUCBZS), EC 4.2.1.113
   2-Succinyl-6-hydroxy-2,4-cyclohexadiene-1-carboxylate -> H2O + O-Succinylbenzoate  (cytosol)
   Genes: menC [SDY_2457]

109. O-succinylbenzoate-CoA ligase (SUCBZL), EC 6.2.1.26
   ATP + CoA + O-Succinylbenzoate -> AMP + Diphosphate + O-Succinylbenzoyl-CoA  (cytosol)
   Genes: menE [SDY_2456]

110. 1,4-dihydroxy-2-napthoyl-CoA synthase (DHNCOAS)
   H+ + O-Succinylbenzoyl-CoA -> 1,4-dihydroxy-2-napthoyl-CoA + H2O  (cytosol)
   Genes: menB [SDY_2458]

111. 1,4-dihydroxy-2-napthoyl-CoA thioesterase (DHNCOAT)
   1,4-dihydroxy-2-napthoyl-CoA + H2O -> CoA + 1,4-Dihydroxy-2-naphthoate + H+  (cytosol)
   Genes: ybgC [SDY_0684]

112. Naphthoate synthase (NPHS), EC 4.1.3.36
   O-Succinylbenzoyl-CoA -> CoA + 1,4-Dihydroxy-2-naphthoate  (cytosol)
   Genes: menB [SDY_2458]

113. 4-Hydroxy-L-threonine synthase (4HTHRS), EC 4.2.3.1
   H2O + O-Phospho-4-hydroxy-L-threonine -> 4-Hydroxy-L-threonine + Phosphate  (cytosol)
   Genes: thrC [SDY_0004]

114. 4-Hydroxy-L-threonine kinase (4HTHRK), EC 2.7.1
   4-Hydroxy-L-threonine + ATP -> ADP + H+ + O-Phospho-4-hydroxy-L-threonine  (cytosol)
   Genes: thrB [SDY_0003]

115. 4-amino-2-methyl-5-phosphomethylpyrimidine synthetase (AMPMS2)
   5-amino-1-(5-phospho-D-ribosyl)imidazole + H2O + NAD+ -> 4-Amino-2-methyl-5-phosphomethylpyrimidine + 2 Formate + 3 H+ + NADH  (cytosol)
   Genes: thiC [SDY_3732]

116. Phosphomethylpyrimidine kinase (PMPK), EC 2.7.4.7
   4-Amino-2-methyl-5-phosphomethylpyrimidine + ATP -> 2-Methyl-4-amino-5-hydroxymethylpyrimidine diphosphate + ADP  (cytosol)
   Genes: thiD [SDY_2277]

117. 2-Methyl-4-amino-5-hydroxymethylpyrimidine diphosphatase (2MAHMP)
   2-Methyl-4-amino-5-hydroxymethylpyrimidine diphosphate + H2O -> 4-Amino-2-methyl-5-phosphomethylpyrimidine + H+ + Phosphate  (cytosol)
   Genes: cof [SDY_0383] or SDY_2018

118. Chorismate pyruvate lyase (CHRPL), EC 4.1.3.40
   Chorismate -> 4-Hydroxybenzoate + Pyruvate  (cytosol)
   Genes: ubiC [SDY_4535]

119. Aspartate 1-decarboxylase (ASP1DC), EC 4.1.1.15, 4.1.1.11
   L-Aspartate + H+ -> Beta-Alanine + CO2  (cytosol)
   Genes: panD [SDY_0041]

120. Pantothenate synthase (PANTS), EC 6.3.2.1
   Beta-Alanine + ATP + (R)-Pantoate -> AMP + H+ + (R)-Pantothenate + Diphosphate  (cytosol)
   Genes: panC [SDY_0155]

121. Pantothenate kinase (PNTK), EC 2.7.1.33
   ATP + (R)-Pantothenate -> D-4'-Phosphopantothenate + ADP + H+  (cytosol)
   Genes: coaA [SDY_3754]

122. Phosphopantothenate-cysteine ligase (PPNCL2), EC 6.3.2.5
   D-4'-Phosphopantothenate + CTP + L-Cysteine -> N-((R)-4-Phosphopantothenoyl)-L-cysteine + CMP + H+ + Diphosphate  (cytosol)
   Genes: dfp [SDY_4069]

123. Phosphopantothenoylcysteine decarboxylase (PPCDC), EC 4.1.1.36
   N-((R)-4-Phosphopantothenoyl)-L-cysteine + H+ -> CO2 + Pantetheine 4'-phosphate  (cytosol)
   Genes: dfp [SDY_4069]

124. Pantetheine-phosphate adenylyltransferase (PTPATi), EC 2.7.7.3
   ATP + H+ + Pantetheine 4'-phosphate -> Dephospho-CoA + Diphosphate  (cytosol)
   Genes: kdtB [SDY_4064]

125. Dephospho-CoA kinase (DPCOAK), EC 2.7.1.24
   ATP + Dephospho-CoA -> ADP + CoA + H+  (cytosol)
   Genes: yacE [SDY_0133]

126. L-aspartate oxidase (ASPO3)
   L-Aspartate + Ubiquinone-8 -> H+ + Iminoaspartate + Ubiquinol-8  (cytosol)
   Genes: nadB [SDY_2815]

127. Quinolinate synthase (QULNS), EC 2.5.1.72
   Dihydroxyacetone phosphate + Iminoaspartate -> 2 H2O + Phosphate + Quinolinate  (cytosol)
   Genes: nadA [SDY_0694]

128. Nicotinate-nucleotide diphosphorylase (carboxylating) (NNDPR), EC 2.4.2.19
   2 H+ + 5-Phospho-alpha-D-ribose 1-diphosphate + Quinolinate -> CO2 + Nicotinate D-ribonucleotide + Diphosphate  (cytosol)
   Genes: nadC [SDY_0139]

129. Nicotinate-nucleotide dimethylbenzimidazole phosphoribosyltransferase (NNDMBRT), EC 2.4.2.21
   5,6-Dimethylbenzimidazole + Nicotinate D-ribonucleotide -> N1-(5-Phospho-alpha-D-ribosyl)-5,6-dimethylbenzimidazole + H+ + Nicotinate  (cytosol)
   Genes: cobT [SDY_2242]

130. Alpha-ribazole 5-phosphate phosphatase (RZ5PP), EC 3.1.3.73
   N1-(5-Phospho-alpha-D-ribosyl)-5,6-dimethylbenzimidazole + H2O -> Phosphate + N1-(alpha-D-ribosyl)-5,6-dimethylbenzimidazole  (cytosol)
   Genes: cobC

131. Adenosylcobalamin 5'-phosphate synthase (ADOCBLS), EC 2.7.8.26
   Adenosine-GDP-cobinamide + N1-(alpha-D-ribosyl)-5,6-dimethylbenzimidazole -> Adenosylcobalamin + GMP + H+  (cytosol)
   Genes: cobS [SDY_2241]

132. Cob(I)alamin adenosyltransferase (CBLAT), EC 2.5.1.17
   ATP + Cob(I)alamin + H+ <-> Adenosylcobalamin + Inorganic triphosphate  (cytosol)
   Genes: btuR [SDY_1340]

133. Cobinamide adenyltransferase (CBIAT), EC 2.5.1.17
   ATP + Cobinamide + H+ <-> Adenosyl cobinamide + Inorganic triphosphate  (cytosol)
   Genes: btuR [SDY_1340]

134. Adenosyl cobinamide kinase (ADOCBIK), EC 2.7.1.156
   Adenosyl cobinamide + ATP -> Adenosyl cobinamide phosphate + ADP + H+  (cytosol)
   Genes: cobU [SDY_2240]

135. Adenosyl cobinamide phosphate guanyltransferase (ACBIPGT), EC 2.7.7.62
   Adenosyl cobinamide phosphate + GTP + H+ -> Adenosine-GDP-cobinamide + Diphosphate  (cytosol)
   Genes: cobU [SDY_2240]

136. Adenosylcobalamin phosphate synthase (ADOCBLPS)
   N1-(5-Phospho-alpha-D-ribosyl)-5,6-dimethylbenzimidazole + Adenosine-GDP-cobinamide -> Adenosylcobalamin-phosphate + GMP + H+  (cytosol)
   Genes: cobS [SDY_2241]

137. Adenosylcobalamin phosphate phosphatase (ADOCBLPP)
   Adenosylcobalamin-phosphate [cytosol] + H2O [periplasm] -> Adenosylcobalamin [cytosol] + Phosphate [periplasm]
   Genes: cobC

138. Nicotinic acid mononucleotide pyrophosphorylase (NAMNPP), EC 6.3.4.21
   ATP + H2O + Nicotinate + 5-Phospho-alpha-D-ribose 1-diphosphate -> ADP + Nicotinate D-ribonucleotide + Phosphate + Diphosphate  (cytosol)
   Genes: pncB [SDY_2326]

139. L-aspartate oxidase (ASPO4)
   L-Aspartate + Menaquinone 8 -> H+ + Iminoaspartate + Menaquinol 8  (cytosol)
   Genes: nadB [SDY_2815]

140. Cyclic pyranopterin monophosphate synthase (CPMPS), EC 4.1.99.18
   GTP + H2O -> Cyclic pyranopterin monophosphate + Diphosphate  (cytosol)
   Genes: moaA [SDY_0825] and moaC [SDY_0823]

141. L-aspartate oxidase (ASPO5), EC 1.5.99
   L-Aspartate + Fumarate -> H+ + Iminoaspartate + Succinate  (cytosol)
   Genes: nadB [SDY_2815]

142. L-aspartate oxidase (ASPO6), EC 1.4.3.16
   L-Aspartate + O2 -> Hydrogen peroxide + H+ + Iminoaspartate  (cytosol)
   Genes: nadB [SDY_2815]

143. 3,4-Dihydroxy-2-butanone-4-phosphate synthase (DB4PS), EC 4.1.99.12
   D-Ribulose 5-phosphate -> 3,4-dihydroxy-2-butanone 4-phosphate + Formate + H+  (cytosol)
   Genes: ribB [SDY_3226]

144. Riboflavin synthase (RBFSa), EC 2.5.1.9, 2.5.1.78
   4-(1-D-Ribitylamino)-5-aminouracil + 3,4-dihydroxy-2-butanone 4-phosphate -> 6,7-Dimethyl-8-(1-D-ribityl)lumazine + 2 H2O + Phosphate  (cytosol)
   Genes: ribE [SDY_1888]

145. Riboflavin synthase (RBFSb), EC 2.5.1.9
   2 6,7-Dimethyl-8-(1-D-ribityl)lumazine -> 4-(1-D-Ribitylamino)-5-aminouracil + Riboflavin  (cytosol)
   Genes: ribH [SDY_0319]

146. Flavin reductase (FLVR), EC 1.5.1.41, 1.5.1.30
   H+ + NADPH + Riboflavin -> NADP+ + Reduced riboflavin  (cytosol)
   Genes: ubiB [SDY_3901] or (cysI [SDY_2965] and cysJ [SDY_2966])

147. Flavin reductase (NAD) (FLVRx), EC 1.5.1.41, 1.5.1.36
   H+ + NADH + Riboflavin -> NAD+ + Reduced riboflavin  (cytosol)
   Genes: ubiB [SDY_3901]

148. Riboflavin kinase (RBFK), EC 2.7.1.26
   ATP + Riboflavin -> ADP + FMN + H+  (cytosol)
   Genes: ribF [SDY_0047]

149. FMN adenylyltransferase (FMNAT), EC 2.7.7.2
   ATP + FMN + H+ -> FAD + Diphosphate  (cytosol)
   Genes: ribF [SDY_0047]

150. FMN reductase (FMNRx), EC 1.5.1.41, 1.5.1.42, 1.5.1.36, 1.5.1.39, 1.5.1.-
   FMN + H+ + NADH -> Reduced FMN + NAD+  (cytosol)
   Genes: ycbP [SDY_2319] or ubiB [SDY_3901]

151. FMN reductase (FMNRx2), EC 1.5.1.38, 1.5.1.39, 1.5.1.-
   FMN + H+ + NADPH -> Reduced FMN + NADP+  (cytosol)
   Genes: ubiB [SDY_3901] or ycbP [SDY_2319] or (cysI [SDY_2965] and cysJ [SDY_2966])

152. 2,3-dihydroxybenzoylserine hydrolase (DHBSH)
   2,3-dihydroxybenzoylserine + H2O -> 2,3-Dihydroxybenzoate + L-Serine  (cytosol)

153. 2,3-dihydro-2,3-dihydroxybenzoate dehydrogenase (DHBD), EC 1.3.1.28
   2,3-Dihydro-2,3-dihydroxybenzoate + NAD+ <-> 2,3-Dihydroxybenzoate + H+ + NADH  (cytosol)
   Genes: entA [SDY_0527]

154. 2,3-dihydroxybenzoate adenylate synthase (DHBS), EC 2.7.7.58
   2,3-Dihydroxybenzoate + ATP + H+ -> (2,3-Dihydroxybenzoyl)adenylate + Diphosphate  (cytosol)
   Genes: entE [SDY_0525]

155. Enterochelin synthase (ENTCS)
   3 (2,3-Dihydroxybenzoyl)adenylate + 3 L-seryl-AMP -> 6 AMP + Enterochelin + 9 H+  (cytosol)
   Genes: entD [SDY_0511]

156. (L-seryl)adenylate synthase (SERASr)
   ATP + H+ + L-Serine <-> Diphosphate + L-seryl-AMP  (cytosol)
   Genes: entF [SDY_0515]

157. Erythrose 4-phosphate dehydrogenase (E4PD), EC 1.2.1.72
   D-Erythrose 4-phosphate + H2O + NAD+ <-> 4-Phospho-D-erythronate + 2 H+ + NADH  (cytosol)
   Genes: epd [SDY_3155] or gapA [SDY_1488]

158. Erythronate 4-phosphate (4per) dehydrogenase (PERD), EC 1.1.1.290
   4-Phospho-D-erythronate + NAD+ <-> H+ + NADH + 2-Oxo-3-hydroxy-4-phosphobutanoate  (cytosol)
   Genes: pdxB [SDY_2519]

159. FAD reductase (FADRx), EC 1.5.1.37, 1.5.1.36, 1.5.1.45
   FAD + H+ + NADH -> FADH2 + NAD+  (cytosol)
   Genes: ubiB [SDY_3901]

160. FAD reductase (FADRx2), EC 1.5.1.45, 1.5.1.30
   FAD + H+ + NADPH -> FADH2 + NADP+  (cytosol)
   Genes: cysI [SDY_2965] and cysJ [SDY_2966]

161. GDP diphosphokinase (GDPDPK), EC 2.7.6.5
   ATP + GDP -> AMP + H+ + Guanosine 3',5'-bis(diphosphate)  (cytosol)
   Genes: relA [SDY_3001] or spoT [SDY_4082]

162. Guanosine-3',5'-bis(diphosphate) 3'-diphosphatase (PPGPPDP), EC 3.1.7.2
   H2O + Guanosine 3',5'-bis(diphosphate) -> GDP + Diphosphate  (cytosol)
   Genes: spoT [SDY_4082]

163. Hydroxyethylthiazole kinase (HETZK), EC 2.7.1.50
   4-Methyl-5-(2-hydroxyethyl)-thiazole + ATP -> 4-Methyl-5-(2-phosphoethyl)-thiazole + ADP + H+  (cytosol)
   Genes: thiM [SDY_2278]

164. Glutathione hydralase (periplasmic) (GTHRDHpp), EC 3.4.19.13
   Reduced glutathione + H2O -> Cys Gly + L-Glutamate  (periplasm)
   Genes: ggt [SDY_3595]

165. GTP cyclohydrolase I (GTPCI), EC 3.5.4.16
   GTP + H2O -> 2-Amino-4-hydroxy-6-(erythro-1,2,3-trihydroxypropyl)dihydropteridine triphosphate + Formate + H+  (cytosol)
   Genes: folE [SDY_2127]

166. 6-carboxy-5,6,7,8-tetrahydropterin synthase (CPH4S), EC 4.1.2.50
   2-Amino-4-hydroxy-6-(erythro-1,2,3-trihydroxypropyl)dihydropteridine triphosphate + H2O -> Acetaldehyde + 6-carboxy-5,6,7,8-tetrahydropterin + H+ + Inorganic triphosphate  (cytosol)
   Genes: ygcM [SDY_2967]

167. 7-deaza-7-carboxyguanine synthase (CDGS), EC 4.3.99.3
   6-carboxy-5,6,7,8-tetrahydropterin + H+ -> 7-deaza-7-carboxyguanine + Ammonium  (cytosol)

168. 7-cyano-7-carbaguanine synthase (CCGS), EC 6.3.4.20
   ATP + 7-deaza-7-carboxyguanine + Ammonium -> ADP + H2O + H+ + Phosphate + 7-cyano-7-carbaguanine  (cytosol)
   Genes: ybaX [SDY_0286]

169. 7-cyano-7-deazaguanine reductase (CDGR), EC 1.7.1.13
   3 H+ + 2 NADPH + 7-cyano-7-carbaguanine -> 2 NADP+ + 7-aminomethyl-7-deazaguanine  (cytosol)
   Genes: yqcD [SDY_3011]

170. Dihydroneopterin triphosphate 2'-epimerase (DHPTPE), EC 5.1.99.
   2-Amino-4-hydroxy-6-(erythro-1,2,3-trihydroxypropyl)dihydropteridine triphosphate <-> Dihydromonapterin-triphosphate  (cytosol)
   Genes: folX [SDY_2500]

171. Dihydroneopterin triphosphate pyrophosphatase (DNTPPA), EC 3.6.1.67
   2-Amino-4-hydroxy-6-(erythro-1,2,3-trihydroxypropyl)dihydropteridine triphosphate + H2O -> Dihydroneopterin monophosphate + H+ + Diphosphate  (cytosol)
   Genes: mutT [SDY_0129] or ntpA [SDY_1152]

172. Dihydroneopterin monophosphate dephosphorylase (DNMPPA), EC 3.6.1.-
   Dihydroneopterin monophosphate + H2O -> Dihydroneopterin + Phosphate  (cytosol)

173. Dihydroneopterin aldolase reversible (DHNPA2r), EC 4.1.2.25
   Dihydroneopterin <-> 6-hydroxymethyl dihydropterin + Glycolaldehyde  (cytosol)
   Genes: ygiG [SDY_3241]

174. 6-hydroxymethyl-dihydropterin pyrophosphokinase (HPPK2), EC 2.7.6.3
   6-hydroxymethyl dihydropterin + ATP -> 6-hydroxymethyl-dihydropterin pyrophosphate + AMP + H+  (cytosol)
   Genes: folK [SDY_0158]

175. Dihydroneopterin epimerase (DHNPTE)
   Dihydroneopterin <-> Dihydromonapterin  (cytosol)
   Genes: ygiG [SDY_3241]

176. Dihydromonapterin reductase (DHMPTR)
   Dihydromonapterin + H+ + NADPH -> NADP+ + Tetrahydromonapterin  (cytosol)
   Genes: ydgB [SDY_1547]

177. GTP cyclohydrolase II (25drapp) (GTPCII2), EC 3.5.4.25
   GTP + 3 H2O -> 2,5-Diamino-6-(ribosylamino)-4-(3H)-pyrimidinone 5'-phosphate + Formate + 2 H+ + Diphosphate  (cytosol)
   Genes: ribA [SDY_1353]

178. Diaminohydroxyphosphoribosylaminopryrimidine deaminase (25drapp) (DHPPDA2), EC 3.5.4.26
   2,5-Diamino-6-(ribosylamino)-4-(3H)-pyrimidinone 5'-phosphate + H2O + H+ -> 5-Amino-6-(5'-phosphoribosylamino)uracil + Ammonium  (cytosol)
   Genes: ribD [SDY_0320]

179. 5-amino-6-(5-phosphoribosylamino)uracil reductase (APRAUR), EC 1.1.1.193
   5-Amino-6-(5'-phosphoribosylamino)uracil + H+ + NADPH -> 5-Amino-6-(5'-phosphoribitylamino)uracil + NADP+  (cytosol)
   Genes: ribD [SDY_0320]

180. Pyrimidine phosphatase (PMDPHT), EC 3.1.3.104, 3.1.3.-
   5-Amino-6-(5'-phosphoribitylamino)uracil + H2O -> 4-(1-D-Ribitylamino)-5-aminouracil + Phosphate  (cytosol)

181. GTP diphosphokinase (GTPDPK), EC 2.7.6.5
   ATP + GTP -> AMP + Guanosine 3'-diphosphate 5'-triphosphate + H+  (cytosol)
   Genes: relA [SDY_3001]

182. Guanosine 3'-diphosphate 5'-triphosphate 3'-diphosphatase (GDPTPDP), EC 3.1.7.2
   Guanosine 3'-diphosphate 5'-triphosphate + H2O -> GTP + Diphosphate  (cytosol)
   Genes: spoT [SDY_4082]

183. Guanosine-5'-triphosphate,3'-diphosphate diphosphatase (GTPDPDP), EC 3.6.1.40, 3.6.1.11
   Guanosine 3'-diphosphate 5'-triphosphate + H2O -> H+ + Phosphate + Guanosine 3',5'-bis(diphosphate)  (cytosol)
   Genes: gppA [SDY_3970]

184. Lipoate-ATP adenylate transferase (LIPATPT), EC 6.3.1.20, 2.7.7.63
   ATP + Lipoate -> Lipoyl-AMP + Diphosphate  (cytosol)
   Genes: lplA [SDY_4647]

185. Lipoyl-adenylate protein ligase (LIPAMPL)
   Lipoyl-AMP -> AMP + Lipoate (protein bound)  (cytosol)
   Genes: lplA [SDY_4647]

186. Hydroxymethylpyrimidine kinase (ATP) (HMPK1), EC 2.7.1.49
   4-Amino-5-hydroxymethyl-2-methylpyrimidine + ATP -> 4-Amino-2-methyl-5-phosphomethylpyrimidine + ADP + H+  (cytosol)
   Genes: thiD [SDY_2277] or pdxK [SDY_2615]

187. Lipoyl(octanoyl) transferase (LIPOCT)
   H+ + Octanoyl-ACP (n-C8:0ACP) -> Acyl carrier protein + Octanoate (protein bound)  (cytosol)
   Genes: lipB [SDY_0552]

188. Malonyl-CoA methyltransferase (MALCOAMT)
   S-Adenosyl-L-methionine + Malonyl CoA -> S-Adenosyl-L-homocysteine + Malonyl-CoA methyl ester  (cytosol)
   Genes: bioC [SDY_0829]

189. 3-Oxo-glutaryl-[ACP] methyl ester synthase (OGMEACPS)
   H+ + Malonyl-[acyl-carrier protein] + Malonyl-CoA methyl ester -> CO2 + CoA + 3-Oxo-glutaryl-[acyl-carrier protein] methyl ester  (cytosol)
   Genes: fabH [SDY_2059]

190. 3-Oxo-glutaryl-[ACP] methyl ester reductase (OGMEACPR)
   H+ + NADPH + 3-Oxo-glutaryl-[acyl-carrier protein] methyl ester -> 3-Hydroxyglutaryl-[acyl-carrier protein] methyl ester + NADP+  (cytosol)
   Genes: fabG [SDY_2057]

191. 3-Oxo-glutaryl-[ACP] methyl ester dehydratase (OGMEACPD), EC 4.2.1.59
   3-Hydroxyglutaryl-[acyl-carrier protein] methyl ester -> Enoylglutaryl-[acyl-carrier protein] methyl ester + H2O  (cytosol)
   Genes: fabZ [SDY_0196]

192. Enoylglutaryl-[ACP] methyl ester reductase (EGMEACPR), EC 1.3.1.10
   Enoylglutaryl-[acyl-carrier protein] methyl ester + H+ + NADPH -> Glutaryl-[acyl-carrier protein] methyl ester + NADP+  (cytosol)
   Genes: fabI [SDY_1368]

193. 3-Oxo-pimeloyl-[ACP] methyl ester synthase (OPMEACPS)
   Glutaryl-[acyl-carrier protein] methyl ester + H+ + Malonyl-[acyl-carrier protein] -> Acyl carrier protein + CO2 + 3-Oxo-pimeloyl-[acyl-carrier protein] methyl ester  (cytosol)
   Genes: fabB [SDY_2522]

194. 3-Oxo-pimeloyl-[ACP] methyl ester reductase (OPMEACPR)
   H+ + NADPH + 3-Oxo-pimeloyl-[acyl-carrier protein] methyl ester -> 3-Hydroxypimeloyl-[acyl-carrier protein] methyl ester + NADP+  (cytosol)
   Genes: fabG [SDY_2057]

195. 3-Oxo-pimeloyl-[ACP] methyl ester dehydratase (OPMEACPD), EC 4.2.1.59
   3-Hydroxypimeloyl-[acyl-carrier protein] methyl ester -> Enoylpimeloyl-[acyl-carrier protein] methyl ester + H2O  (cytosol)
   Genes: fabZ [SDY_0196]

196. Enoylpimeloyl-[ACP] methyl ester reductase (EPMEACPR), EC 1.3.1.10
   Enoylpimeloyl-[acyl-carrier protein] methyl ester + H+ + NADPH -> NADP+ + Pimeloyl-[acyl-carrier protein] methyl ester  (cytosol)
   Genes: fabI [SDY_1368]

197. Pimeloyl-[ACP] methyl ester esterase (PMEACPE), EC 3.1.1.85
   H2O + Pimeloyl-[acyl-carrier protein] methyl ester -> Methanol + Pimeloyl-[acyl-carrier protein]  (cytosol)
   Genes: bioH [SDY_3663]

198. NAD diphosphatase (NADDP), EC 3.6.1.22, 3.6.1.9
   H2O + NAD+ -> AMP + 2 H+ + NMN  (cytosol)
   Genes: yjaD [SDY_3730] or lig [SDY_2608]

199. Nicotinamide-nucleotide adenylyltransferase (NMNAT), EC 2.7.7.18, 2.7.7.1
   ATP + H+ + NMN -> NAD+ + Diphosphate  (cytosol)
   Genes: nadR [SDY_4651] or ybeN [SDY_0561]

200. Nicotinamide-nucleotide amidase (NMNDA), EC 3.5.1.42
   H2O + NMN -> Ammonium + Nicotinate D-ribonucleotide  (cytosol)

201. NMN nucleosidase (NMNN), EC 3.2.2.14
   H2O + NMN -> H+ + Nicotinamide + Alpha-D-Ribose 5-phosphate  (cytosol)

202. Nicotinamidase (NNAM), EC 3.5.1.19
   H2O + Nicotinamide -> Nicotinate + Ammonium  (cytosol)
   Genes: ydjB [SDY_1505]

203. NAD kinase (NADK), EC 2.7.1.23
   ATP + NAD+ -> ADP + H+ + NADP+  (cytosol)
   Genes: yfjB [SDY_2788]

204. NAD nucleosidase (NADN), EC 3.5.1.-, 3.2.2.5, 3.2.2.6
   H2O + NAD+ -> ADPribose + H+ + Nicotinamide  (cytosol)

205. NADP phosphatase (NADPPPS), EC 3.1.3.2, 3.1.3.-, 3.1.3.1
   H2O + NADP+ -> NAD+ + Phosphate  (cytosol)

206. NAD synthase (nh3) (NADS1), EC 6.3.5.1, 6.3.1.5
   ATP + Deamino-NAD+ + Ammonium -> AMP + H+ + NAD+ + Diphosphate  (cytosol)
   Genes: nadE [SDY_1540]

207. 3-methyl-2-oxobutanoate hydroxymethyltransferase (MOHMT), EC 2.1.2.11
   3-Methyl-2-oxobutanoate + H2O + 5,10-Methylenetetrahydrofolate -> 2-Dehydropantoate + 5,6,7,8-Tetrahydrofolate  (cytosol)
   Genes: panB [SDY_0154]

208. 2-dehydropantoate 2-reductase (DPR), EC 1.1.1.169
   2-Dehydropantoate + H+ + NADPH -> NADP+ + (R)-Pantoate  (cytosol)
   Genes: apbA [SDY_0305] or ilvC [SDY_3974]

209. Octanoate non-lipoylated apo domain ligase (OCTNLL)
   ATP + H+ + Octanoate (n-C8:0) -> AMP + Octanoate (protein bound) + Diphosphate  (cytosol)
   Genes: lplA [SDY_4647]

210. Isochorismate synthase (ICHORS_copy1), EC 5.4.4.2
   Chorismate <-> Isochorismate  (cytosol)
   Genes: menF [SDY_2461]

211. Isochorismatase (ICHORT), EC 3.3.2.1
   H2O + Isochorismate -> 2,3-Dihydro-2,3-dihydroxybenzoate + Pyruvate  (cytosol)
   Genes: entB [SDY_0526]

212. Isochorismate synthase (ICHORS_copy2), EC 5.4.4.2
   Chorismate -> Isochorismate  (cytosol)
   Genes: entC [SDY_0524]

213. Pyridoxine kinase (PYDXNK), EC 2.7.1.35
   ATP + Pyridoxine -> ADP + H+ + Pyridoxine 5'-phosphate  (cytosol)
   Genes: pdxK [SDY_2615]

214. S-Formylglutathione hydralase (SFGTHi), EC 3.1.2.12
   S-Formylglutathione + H2O -> Formate + Reduced glutathione + H+  (cytosol)
   Genes: yeiG [SDY_2112]

215. Thiamine kinase (TMK), EC 2.7.1.89
   ATP + Thiamin -> ADP + H+ + Thiamin monophosphate  (cytosol)
   Genes: ycfN [SDY_2044]

216. Tyrosine lyase (TYRL), EC 4.1.99.19
   S-Adenosyl-L-methionine + NADPH + L-Tyrosine -> P-Cresol + 5'-Deoxyadenosine + Dehydroglycine + H+ + L-Methionine + NADP+  (cytosol)
   Genes: thiG [SDY_3736]

217. Ribosylnicotinamide kinase (RNMK), EC 2.7.1.22
   ATP + N Ribosylnicotinamide -> ADP + H+ + NMN  (cytosol)
   Genes: nadR [SDY_4651]

218. Biotin sulfoxide reductase (BSORy), EC 1.-.-.-
   D-biotin d-sulfoxide + H+ + NADPH -> Biotin + H2O + NADP+  (cytosol)
   Genes: bisC [SDY_4352]

219. Biotin sulfoxide reductase (BSORx)
   D-biotin d-sulfoxide + H+ + NADH -> Biotin + H2O + NAD+  (cytosol)
   Genes: bisC [SDY_4352]

220. Nmn hydrolysis (NMNR), EC 3.1.3.5, 3.1.3.-
   H2O + NMN -> Phosphate + N Ribosylnicotinamide  (extracellular space)
   Genes: ygcM [SDY_2967]